Organisms with evidence: Saccharomyces cerevisiae, Saccharomyces cerevisiae S288C, Homo sapiens, Arabidopsis thaliana
Source: MetaCyc

Reaction steps:
1. glycerone phosphate + oleoyl-CoA => 1-oleoyl-2-lyso-glycerone phosphate + coenzyme A (EC 2.3.1.42)
   enzyme: dihydroxyacetone phosphate acyltransferase [Saccharomyces cerevisiae], encoded by GPT2 (YKR067W), SCT1 (YBL011W)
2. 1-oleoyl-2-lyso-glycerone phosphate + NADPH + H+ => 1-oleoyl-sn-glycerol 3-phosphate + NADP+ (EC 1.1.1.101)
   enzyme: 1-acyl dihydroxyacetone phosphate reductase [Saccharomyces cerevisiae], encoded by AYR1 (YIL124W)
   follows step 5
3. oleoyl-CoA + 1-oleoyl-sn-glycerol 3-phosphate => dioleoyl phosphatidate + coenzyme A (EC 2.3.1.51)
   enzyme: oleoyl-CoA: lysophosphatidate acyltransferase [Saccharomyces cerevisiae], encoded by TGL4 (YKR089C); inhibited by Triton X-100, Zn2+, Cu2+
   enzyme: oleoyl-CoA: lysophosphatidate acyltransferase [Saccharomyces cerevisiae], encoded by LOA1 (YPR139C)
   enzyme: oleoyl-CoA:lysophosphatidate acyltransferase [Saccharomyces cerevisiae], encoded by SLC1 (YDL052C); activated by a 2,3,4-saturated 2-lysophosphatidate, Mg2+
   enzyme: acyl-CoA:lyso-phosphatidate acyltransferase [Saccharomyces cerevisiae], encoded by ALE1 (YOR175C); inhibited by Zn2+
   enzyme: oleoyl-CoA:lysophosphatidate acyltransferase [Saccharomyces cerevisiae], encoded by TGL5 (YOR081C); inhibited by Triton X-100, Zn2+, Cu2+
   enzyme: oleoyl-CoA:lysophosphatidate acyltransferase [Saccharomyces cerevisiae], encoded by ALE1 (A9EDP4)
   follows step 5
4. glycerone phosphate + NADH + H+ => sn-glycerol 3-phosphate + NAD+ (EC 1.1.1.8)
   enzyme: glycerol-3-phosphate dehydrogenase (NAD-dependent), gene not recorded
   enzyme: glycerol-3-phosphate dehydrogenase [Homo sapiens], encoded by GPD1 (P21695)
   enzyme: glycerol 3-phosphate dehydrogenase [Saccharomyces cerevisiae], encoded by GPD1 (YDL022W); inhibited by ATP, ADP, NAD+ (competitive), β-D-fructose 1,6-bisphosphate (competitive)
   enzyme: glycerol-3-phosphate dehydrogenase [Arabidopsis thaliana], encoded by At2G41540; located in cytosol
   follows step 5
5. oleoyl-CoA + sn-glycerol 3-phosphate => 1-oleoyl-sn-glycerol 3-phosphate + coenzyme A (EC 2.3.1.15)
   enzyme: glycerol-3-phosphate O-acyltransferase [Saccharomyces cerevisiae], encoded by GPT2 (YKR067W), SCT1 (YBL011W)
   follows step 3

Genes (10): GPT2, SCT1, AYR1, TGL4, LOA1, SLC1, ALE1, TGL5, GPD1, At2G41540

This is the pathway phosphatidate biosynthesis (yeast)

Identifier: PWY-7411
Pathway class: Phospholipid Biosynthesis
Linked pathways: glycerone phosphate -> glycolysis; dioleoyl phosphatidate -> phospholipid remodeling (phosphatidate, yeast) -> diacylglycerol and triacylglycerol biosynthesis -> CDP-diacylglycerol biosynthesis I
Expected taxonomic range: Eukaryota
